A compound

Properties:
* Formula: C7H12O6
* Exact mass: 192.0634
* Mol weight: 192.1666

Reactions:
* 2-epi-5-epi-Valiolone <=> this compound (R11079, EC 5.1.3.33)
* this compound <=> Valienone + H2O (R11233, EC 4.2.1.-)
* this compound <=> 2-Keto-5-epi-valiolone (R11253)

Pathways:
* Acarbose and validamycin biosynthesis (map00525)
* Metabolic pathways (map01100)
* Biosynthesis of secondary metabolites (map01110)

Modules:
* Validamycin A biosynthesis, sedoheptulopyranose-7P => validamycin A (M00815)

Name of this compound: 5-epi-Valiolone
KEGG compound C17694

Cross-references:
* PubChem: 254741159
